Regulon: SdaR regulon
Organism: Lactobacillus reuteri JCM 1112
Source: RegPrecise 3
Regulator type: Transcription factor
Regulation mode: repressor
Size: 3 genes in 2 operons
Method: comparative genomics reconstruction; positions are relative to the first gene's start codon
Biological process: Glycerate utilization
Effector: D-glycerate
Regulator family: SdaR
Regulator locus tag: LAR_0599
Regulog: SdaR - Lactobacillaceae

Regulated operons:
- sdaR. Site: CATAGTTCCTATTATCAAAA at -338 (score 5). Genes: sdaR (LAR_0599): Glycerate utilization transcriptional regulator SdaR, SdaR family.
- grtP-garK. Site: TTTTGATAATAGGAACTATG at -172 (score 5). Genes: grtP (LAR_0600): D-glycerate transporter, GntP family; garK (LAR_0601): Glycerate kinase (EC 2.7.1.31).
